References for The Mycobacterial Porin (MBP) Family (TC 1.B.24)

Dörner, U., E. Maier, and R. Benz. (2004). Identification of a cation-specific channel (TipA) in the cell wall of the gram-positive mycolata Tsukamurella inchonensis: the gene of the channel-forming protein is identical to mspA of Mycobacterium smegmatis and mppA of Mycobacterium phlei. Biochim. Biophys. Acta. 1667: 47-55.
Danilchanka, O., M. Pavlenok, and M. Niederweis. (2008). Role of porins for uptake of antibiotics by Mycobacterium smegmatis. Antimicrob. Agents Chemother. 52: 3127-3134.
Derrington, I.M., T.Z. Butler, M.D. Collins, E. Manrao, M. Pavlenok, M. Niederweis, and J.H. Gundlach. (2010). Nanopore DNA sequencing with MspA. Proc. Natl. Acad. Sci. USA 107: 16060-16065.
Engelhardt, H., C. Heinz, and M. Niederweis. (2002). A tetrameric porin limits the cell wall permeability of Mycobacterium smegmatis. J. Biol. Chem. 277: 37567-37572.
Faller, M., M. Niederweis, and G.E. Schulz. (2004). The structure of a mycobacterial outer-membrane channel. Science 303: 1189-1192.
Jones, C.M. and M. Niederweis. (2010). Role of porins in iron uptake by Mycobacterium smegmatis. J. Bacteriol. 192: 6411-6417.
Laszlo, A.H., I.M. Derrington, and J.H. Gundlach. (2016). MspA nanopore as a single-molecule tool: from sequencing to SPRNT. Methods. [Epub: Ahead of Print]
Mahfoud, M., Sukumaran, S., Hulsmann, P., Grieger, K., and Niederweis, M. (2006). Topology of the porin MspA in the outer membrane of Mycobacterium smegmatis. J. Biol. Chem. 281: 5908-5915.
Mailaender, C., N. Reiling, H. Engelhardt, S. Bossmann, S. Ehlers, and M. Niederweis. (2004). The MspA porin promotes growth and increases antibiotic susceptibility of both Mycobacterium bovis BCG and Mycobacterium tuberculosis. Microbiology 150: 853-864.
Niederweis, M. (2003). Mycobacterial porins – new channel proteins in unique outer membranes. Mol. Microbiol. 49: 1167-1177.
Niederweis, M., S. Ehrt, C. Heinz, U. Klöcker, S. Karosi, K.M. Swiderek, L.W. Riley, and R. Benz. (1999). Cloning of the mspA gene encoding a porin from Mycobacterium smegmatis. Mol. Microbiol. 33: 933-945.
Pavlenok, M. and M. Niederweis. (2016). Hetero-oligomeric MspA pores in Mycobacterium smegmatis. FEMS Microbiol. Lett. 363:.
Pavlenok, M., I.M. Derrington, J.H. Gundlach, and M. Niederweis. (2012). MspA nanopores from subunit dimers. PLoS One 7: e38726.
Pavlenok, M., L. Yu, D. Herrmann, M. Wanunu, and M. Niederweis. (2022). Control of subunit stoichiometry in single-chain MspA nanopores. Biophys. J. 121: 742-754.
Remmert, M., A. Biegert, D. Linke, A.N. Lupas, and J. Söding. (2010). Evolution of outer membrane β-barrels from an ancestral beta beta hairpin. Mol Biol Evol 27: 1348-1358.
Rodrigues, L., J. Ramos, I. Couto, L. Amaral, and M. Viveiros. (2011). Ethidium bromide transport across Mycobacterium smegmatis cell-wall: correlation with antibiotic resistance. BMC Microbiol 11: 35.
Samineni, L., B. Acharya, H. Behera, H. Oh, M. Kumar, and R. Chowdhury. (2023). Protein engineering of pores for separation, sensing, and sequencing. Cell Syst 14: 676-691.
Somalinga, V. and W.W. Mohn. (2013). Rhodococcus jostii porin A (RjpA) functions in cholate uptake. Appl. Environ. Microbiol. 79: 6191-6193.
Speer, A., J.L. Rowland, M. Haeili, M. Niederweis, and F. Wolschendorf. (2013). Porins increase copper susceptibility of Mycobacterium tuberculosis. J. Bacteriol. 195: 5133-5140.
Stahl, C., S. Kubetzko, I. Kaps, S. Seeber, H. Engelhardt, and M. Neiderweis. (2001). MspA provides the main hydrophilic pathway through the cell wall of Mycobacterium smegmatis. Mol. Microbiol. 40: 451-464.
Tsirigos, K.D., S. Govindarajan, C. Bassot, &.#.1.9.7.;. Västermark, J. Lamb, N. Shu, and A. Elofsson. (2017). Topology of membrane proteins-predictions, limitations and variations. Curr. Opin. Struct. Biol. 50: 9-17. [Epub: Ahead of Print]
Wolschendorf, F., M. Mahfoud, and M. Niederweis. (2007). Porins are required for uptake of phosphates by Mycobacterium smegmatis. J. Bacteriol. 189: 2435-2442.